Proline and threonine biosynthetic pathways from glutamate and aspartate
Characterisation of a putative glutamate 5‐kinase from Leishmania donovani . Natasha Sienkiewicz, et al. FEBS J. 2018 Jul;285(14):2662-2678. PMC6099280, Figure 1

Proline and threonine biosynthetic pathways from glutamate and aspartate. Leishmania is predicted to synthesise proline from glutamate by the same pathway found in bacteria, comprising of three enzymes: γ‐glutamyl kinase (G5K, http://www.chem.qmul.ac.uk/iubmb/enzyme/EC2/7/2/11.html), γ‐glutamyl phosphate reductase (GPR, http://www.chem.qmul.ac.uk/iubmb/enzyme/EC1/2/1/41.html) and Δ1‐pyrroline‐5‐carboxylate reductase (P5C, http://www.chem.qmul.ac.uk/iubmb/enzyme/EC1/5/1/2.html). Biosynthesis of threonine is predicted to start with conversion of aspartate into l‐aspartyl‐4‐phosphate by aspartokinase (http://www.chem.qmul.ac.uk/iubmb/enzyme/EC2/7/2/4.html) followed by aspartate‐semialdehyde dehydrogenase (http://www.chem.qmul.ac.uk/iubmb/enzyme/EC1/2/1/11.html), homoserine dehydrogenase (http://www.chem.qmul.ac.uk/iubmb/enzyme/EC1/1/1/3.html), homoserine kinase (http://www.chem.qmul.ac.uk/iubmb/enzyme/EC2/7/1/39.html) and threonine synthase (http://www.chem.qmul.ac.uk/iubmb/enzyme/EC4/2/3/1.html).
